Reaction: L-aspartate (MNXM1364497) + fumarate (MNXM737340) = Iminoaspartate (MNXM1370457) + succinate (MNXM25)
Mass and charge balanced.
Compounds:
- L-aspartate (MNXM1364497; chebi:29991), C4H6NO4, charge -1, SMILES [NH3+][C@@H](CC(=O)[O-])C(=O)[O-]
- fumarate (MNXM737340; chebi:29806), C4H2O4, charge -2, SMILES O=C([O-])/C=C/C(=O)[O-]
- Iminoaspartate (MNXM1370457; seedM:cpd03470), C4H4NO4, charge -1, SMILES [NH3+]C(=CC(=O)[O-])C(=O)[O-]
- succinate (MNXM25; chebi:30031), C4H4O4, charge -2, SMILES O=C([O-])CCC(=O)[O-]

The same reaction in each source database:
- ModelSEED: L-Aspartate + Fumarate = Succinate + Iminoaspartate

Names: L-aspartate : fumarate oxidoreductase (deaminating); L-aspartate oxidase; RXN-9772.c; RXN-9772.d
EC numbers: 1.4.3.16 (L-aspartate oxidase)
Source identifiers: ModelSEED rxn08168, ModelSEED rxn38507
MetaNetX MNXR198892
